Reaction: 3-phosphooligonucleotides + 3-Prime-Nucleoside-Monophosphates = a generic polynucleotide substrate + H2O
Not balanced or not checked.
Compounds:
- 3-phosphooligonucleotides (MNXM734592; seedM:cpd22082), C5H6O9P2*3, charge -3, SMILES [*]OP(=O)([O-])OC[C@H]1O[C@@H]([*])[C@H]([*])[C@@H]1OP(=O)([O-])[O-]
- 3-Prime-Nucleoside-Monophosphates (MNXM744339; seedM:cpd37014), C5H7O6P*2, charge -2, SMILES [*][C@@H]1[C@H](OP(=O)([O-])[O-])[C@@H](CO)O[C@H]1[*]
- a generic polynucleotide substrate (MNXM95609; metacycM:Polynucleotide-Holder)
- H2O (WATER; mnx:WATER), H2O, charge 0, SMILES [H]O[H]

The same reaction in each source database:
- ModelSEED: H2O + Polynucleotide-Holder = 3-phosphooligonucleotides + 3-Prime-Nucleoside-Monophosphates

Names: micrococcal nuclease
EC numbers: 3.1.31.1 (micrococcal nuclease)
Source identifiers: ModelSEED rxn40824
MetaNetX MNXR183690
